iG2583_1286: Lysine Metabolism
Organism: Escherichia coli O55:H7 str. CB9615
3 reactions and 3 genes.

- 2 H2O + NAD+ + Piperideine → 5-Aminopentanoate + H+ + NADH in the cytosol. Piperideine dehydrogenase (EC 1.5.1), encoded by garR [G2583_3847].
- H2O + NAD+ + 5-Oxopentanoate ⇌ Glutarate + 2 H+ + NADH in the cytosol. Glutarate-semialdehyde:NAD+ oxidoreductase (EC 1.2.1.20), encoded by gabD [G2583_3307].
- ATP + CoA + Glutarate → ADP + Glutaryl-CoA mitochondria + Phosphate in the cytosol. Glutaryl-CoA synthetase (EC 6.2.1.6), encoded by sucD [G2583_0884].

Genes: garR, gabD, sucD